MNXR147491: phosphatidylglycerol cholinephosphohydrolase

Reaction: Phosphatidylglycerol + H2O = 2 H(+) + sn-glycerol 3-phosphate + 1,2-Diacyl-sn-glycerol
Mass and charge balanced.
Compounds:
- Phosphatidylglycerol (MNXM1107660; keggC:C00344), C8H13O10P*2, charge 0, SMILES [*]C(=O)OC[C@H](COP(=O)(O)OC[C@@H](O)CO)OC([*])=O
- H2O (WATER; mnx:WATER), H2O, charge 0, SMILES [H]O[H]
- H(+) (MNXM1; mnx:PROTON), H, charge 1, SMILES [H+]
- sn-glycerol 3-phosphate (MNXM66; chebi:57597), C3H7O6P, charge -2, SMILES O=P([O-])([O-])OC[C@H](O)CO
- 1,2-Diacyl-sn-glycerol (MNXM738570; keggC:C00641), C5H6O5*2, charge 0, SMILES [*]C(=O)OCC(CO)OC([*])=O
EC numbers: 3.1.4.-; 3.1.4.3 (phospholipase C)

The same reaction in each source database:
- KEGG R02027 (phosphatidylglycerol cholinephosphohydrolase): Phosphatidylglycerol + H2O <=> 1,2-Diacyl-sn-glycerol + sn-Glycerol 3-phosphate
